Automatic matches of the figure's words to Homo sapiens gene names (unchecked): MAPK3, SRC, GPR162

Caption: Potential elements of PKG-independent signaling mechanism underlying NKA-LTCC crosstalk. Binding of activator SSA412 to NKA not only enhances native catalytic activity of the enzyme, but also triggers signal to activate Src and Erk1/2. These signaling proteins would then relay the signals to phosphorylate both LTCC β2 Ser496 and α1 Ser1928. Black arrows indicate the direction of activation of NKA-induced signaling pathway. The dotted lines show undiscovered proteins that may participate in the activation of NKA-induced signal transduction pathway. Phosphorylation of α1 Ser1928 may lead to up-regulation of LTCC activity. Phosphorylation of β2 Ser496 may be linked to down-regulation of the channel.
Paper: Serine496 of β2 Subunit of L-type Ca2+ Channel Participates in Molecular Crosstalk between Activation of (Na++K+)-ATPase and the Channel. Kai Y. Xu, et al. Biochem Biophys Res Commun. ;402(2):319-323. PMC2988492, F4
Pathway figure: Potential elements of PKG-independent signaling mechanism underlying NKA-LTCC crosstalk
